Transport systems of one family in the Transporter Classification Database (Holins).

Putative holin of 61 aas and 2 TMSs. Very similar to a putative holin of phage PhiLC3.
  Example: Putative holin of phage Tua2009 (phage r1t). [Firmicute phage]
  Protein: Q77RZ6 - Putative uncharacterized protein - Lactococcus phage Tuc2009 - 2 TMS

Putative holin of 78 aas and 2 TMSs.
  Example: Putative holin of Lactococcus lactis [Firmicutes]
  Protein: A2RJJ6 - Putative uncharacterized protein ps358 - Lactococcus lactis subsp. cremoris (strain MG1363) - 1 TMS

Putative holin of 64 aas and 1 TMS.
  Example: Holin of Lactococcus lactis
  Protein: WP_081276159.1 - hypothetical protein - Lactococcus lactis - 1 TMS

The entry described above is The Putative Lactococcus lactis Holin (LLHol) Family (TC 1.E.44).